A glycan

Properties:
* Mass: 634.6
* Composition: (2dGlc)1 (3dribHex)1 (Glc)2

This glycan is (2dGlc)1 (3dribHex)1 (Glc)2.
KEGG glycan G08323

Cross-references:
* CCSD
* GlyTouCan: G02744XA
* JCGGDB: JCGG-STR013906
